Reaction: 3 beta-alanine [side 1] + H(+) [side 2] + ADP [side 2] + phosphate [side 2] = 3 beta-alanine [side 2] + ATP [side 2] + H2O [side 2]
Mass and charge balanced. Transport between compartments.

The same reaction in each source database:
- BiGG: ADP C10H12N5O10P2 [cytosol] + H+ [cytosol] + Phosphate [cytosol] + 3 Beta-Alanine [extracellular] = 3 Beta-Alanine [cytosol] + ATP C10H12N5O13P3 [cytosol] + H2O H2O [cytosol]

Names: B-alanine secretion via secretory vesicle (ATP driven)

Source identifiers: BiGG BALAVECSEC
MetaNetX MNXR96211
